TSR3 (SGD:S000005532)
Organism: Saccharomyces cerevisiae S288C
Type: Gene Ontology causal activity model

Annotated activities:
- TSR3 acts in maturation of SSU-rRNA [mutant phenotype: PMID 19806183]
- TSR3 has rRNA small subunit aminocarboxypropyltransferase activity [mutant phenotype: PMID 27084949]
Other statements:
- TSR3 (located in cytoplasm) [high throughput direct assay: PMID 11914276]
- TSR3 (located in nucleus) [high throughput direct assay: PMID 14562095]